Pathway figure: PI3K pathway in human disease
Paper: The PI3K pathway in human disease. David A. Fruman, et al. Cell. ;170(4):605-635. PMC5726441, F4
Text mining of the figure suggests these Homo sapiens genes: TSC2, TSC1, RHEB

Caption: In lymphocytes, FOXO transcription factors have prominent roles in differentiation. mTORC1 is tightly coupled to nutrient access and often uncoupled from PI3K/AKT activity. Downstream of mTORC1, the 4E-BP/eIF4E axis controls both growth and proliferation whereas in other cell types, S6Ks are crucial for cell growth. S6Ks might contribute to lymphocyte differentiation but this is unproven.
